Nedd4 (NEDD4 E3 ubiquitin protein ligase)
Rattus norvegicus, UbiBrowser, known E3 ligase substrates

E3 family: HECT

Substrates (4):
- Notch1 (notch receptor 1): PMID 22199232
- Slc1a1 (solute carrier family 1 member 1): PMID 22199232
- Ntrk1 (neurotrophic receptor tyrosine kinase 1): PMID 22199232
- Ndfip1 (Nedd4 family interacting protein 1): PMID 22199232
